Organism: Escherichia coli K-12 MG1655
Source: ECMDB

## Proteins
Signal transduction histidine-protein kinase BaeS (baeS, b2078, P30847)

## Metabolites
ADP; Adenosine triphosphate; Phosphate

Pathway: BaeSR Two-Component Signal Transduction System (PW002111)